LPCAT4 (lysophosphatidylcholine acyltransferase 4)
Signalling relations curated in SPIKE. Organism: Homo sapiens.

- Upstream: CREB1 activates (+) LPCAT4 by transcription regulation [Sherman 2010, PMID 20864035]